Aldo-keto reductase family 1 member C3 (gene AKR1C3, UniProt P42330, HMDBP00360, locus 10p15-p14); also called 17-beta-HSD 5, 17-beta-hydroxysteroid dehydrogenase type 5, 3-alpha-HSD type 2, 3-alpha-HSD type II, brain, 3-alpha-hydroxysteroid dehydrogenase type 2, Chlordecone reductase homolog HAKRb, DD-3, DD3, Dihydrodiol dehydrogenase 3, Dihydrodiol dehydrogenase type I, HA1753, Indanol dehydrogenase, PGFS, Prostaglandin F synthase, Testosterone 17-beta-dehydrogenase 5, Trans-1,2-dihydrobenzene-1,2-diol dehydrogenase

Organism: Homo sapiens
EC: 1.1.1.-, 1.1.1.210, 1.1.1.53, 1.1.1.62, 1.1.1.357, 1.1.1.188, 1.1.1.239, 1.1.1.64
Location: Cytoplasm
General function: Involved in oxidoreductase activity
Specific function: Catalyzes the conversion of aldehydes and ketones to alcohols. Catalyzes the reduction of prostaglandin (PG) D2, PGH2 and phenanthrenequinone (PQ) and the oxidation of 9-alpha,11-beta-PGF2 to PGD2. Functions as a bi-directional 3-alpha-, 17-beta- and 20-alpha HSD. Can interconvert active androgens, estrogens and progestins with their cognate inactive metabolites. Preferentially transforms androstenedione (4-dione) to testosterone.
Domains: Aldo_ket_red (PF00248)

Reactions
A 3-alpha-hydroxysteroid + NAD(P)(+) = a 3-oxosteroid + NAD(P)H (experimental data)
(5Z,13E)-(15S)-9-alpha,11-alpha,15-trihydroxyprosta-5,13-dienoate + NADP = (5Z,13E)-(15S)-9-alpha,15-dihydroxy-11-oxoprosta-5,13-dienoate + NADPH (experimental data)
Indan-1-ol + NAD(P)(+) = Indanone + NAD(P)H (experimental data)
reaction R08955 (experimental data)
reaction R08957 (experimental data)
reaction R08960 (experimental data)

Associated metabolites
NAD; NADH; NADP; NADPH; Androstenedione (PMID 16735089); Testosterone; trans-1,2-Dihydrobenzene-1,2-diol; Serotonin; Androsterone; 11b-PGF2a; 11-Epi-PGF2a; Pyrocatechol; Bimatoprost (PMID 10592235); Rutin (PMID 17139284, 17016423); Indan-1-ol; Indanone; 5alpha-Dihydrodeoxycorticosterone; Hydrogen Ion; Tetrahydrodeoxycorticosterone; 5a-Pregnane-3,20-dione; Allopregnanolone; 5alpha-Pregnan-20alpha-ol-3-one; 5alpha-Pregnane-3alpha,20alpha-diol

Pathways
Acetaminophen  Action Pathway (SMP00710); Acetylsalicylic Acid Action Pathway (SMP00083); Antipyrine Action Pathway (SMP00692); Antrafenine Action Pathway (SMP00693); Arachidonic Acid Metabolism (SMP00075); Arachidonic acid metabolism (map00590); Bromfenac Action Pathway (SMP00102); Carprofen Action Pathway (SMP00694); Celecoxib Action Pathway (SMP00096); Diclofenac Action Pathway (SMP00093); Diflunisal Action Pathway (SMP00289); Doxorubicin Metabolism Pathway (SMP00650); Etodolac Action Pathway (SMP00084); Etoricoxib Action Pathway (SMP00695); Fenoprofen Action Pathway (SMP00696); Flurbiprofen Action Pathway (SMP00697); Ibuprofen Action Pathway (SMP00086); Indomethacin Action Pathway (SMP00104); Ketoprofen Action Pathway (SMP00085); Ketorolac Action Pathway (SMP00098); Leukotriene C4 Synthesis Deficiency (SMP00353); Lornoxicam Action Pathway (SMP00700); Lumiracoxib Action Pathway (SMP00699); Magnesium salicylate Action Pathway (SMP00698); Mefenamic Acid Action Pathway (SMP00109); Meloxicam Action Pathway (SMP00106); Metabolism of xenobiotics by cytochrome P450 (map00980); Nabumetone Action Pathway (SMP00114); Naproxen Action Pathway (SMP00120); Nepafenac Action Pathway (SMP00702); Oxaprozin Action Pathway (SMP00113); Phenylbutazone Action Pathway (SMP00701); Piroxicam Action Pathway (SMP00077); Rofecoxib Action Pathway (SMP00087); Salicylate-sodium Action Pathway (SMP00708); Salicylic Acid Action Pathway (SMP00709); Salsalate Action Pathway (SMP00707); Steroid hormone biosynthesis (map00140); Sulindac Action Pathway (SMP00094); Suprofen Action Pathway (SMP00101); Tenoxicam Action Pathway (SMP00706); Tiaprofenic Acid Action Pathway (SMP00705); Tolmetin Action Pathway (SMP00704); Trisalicylate-choline Action Pathway (SMP00703); Valdecoxib Action Pathway (SMP00116)

Gene Ontology
Biological process: response to nutrient; positive regulation of reactive oxygen species metabolic process; cellular response to calcium ion; keratinocyte differentiation; positive regulation of cell proliferation; prostaglandin metabolic process; daunorubicin metabolic process; doxorubicin metabolic process; farnesol catabolic process; cellular response to jasmonic acid stimulus; progesterone metabolic process; retinal metabolic process; positive regulation of protein kinase B signaling cascade; cellular response to cadmium ion; cellular response to corticosteroid stimulus; cellular response to prostaglandin stimulus; cellular response to reactive oxygen species; cellular response to starvation; male gonad development; multicellular organismal macromolecule metabolic process; negative regulation of retinoic acid biosynthetic process; positive regulation of endothelial cell apoptotic process; protein import into nucleus, translocation; regulation of retinoic acid receptor signaling pathway; regulation of testosterone biosynthetic process; renal absorption; testosterone biosynthetic process
Cellular component: cytoplasm; nucleus
Function: catalytic activity; oxidoreductase activity
Molecular function: alditol:NADP+ 1-oxidoreductase activity; retinol dehydrogenase activity; geranylgeranyl reductase activity; indanol dehydrogenase activity; retinal dehydrogenase activity; ketosteroid monooxygenase activity; oxidoreductase activity, acting on NADH or NADPH, quinone or similar compound as acceptor; phenanthrene 9,10-monooxygenase activity; trans-1,2-dihydrobenzene-1,2-diol dehydrogenase activity; androsterone dehydrogenase (A-specific) activity; prostaglandin F receptor activity; 15-hydroxyprostaglandin-D dehydrogenase (NADP+) activity; androsterone dehydrogenase activity; delta4-3-oxosteroid 5beta-reductase activity; dihydrotestosterone 17-beta-dehydrogenase activity; ketoreductase activity; prostaglandin D2 11-ketoreductase activity; prostaglandin-F synthase activity; testosterone 17-beta-dehydrogenase (NADP+) activity; testosterone dehydrogenase (NAD+) activity
Process: metabolic process; oxidation reduction

References
PMID 14702039, PMID 15489334, PMID 15164054, PMID 8274401, PMID 7650035, PMID 7626489, PMID 10672042, PMID 7788527, PMID 9415401, PMID 10622721, PMID 10557352, PMID 11165022, PMID 9927279, PMID 14979715, PMID 14996743, PMID 15087468